Organism: Homo sapiens

Regulation collected from pathway and interaction resources:
- Signalling regulators without a cited paper, each acts on [this gene product]: LYN [HPRD, PhosphoSite, iPTMnet, phosphoELM]
- AR (Androgen receptor) regulates transcription of [this gene product] [HTRIdb; PMID 20610535]
- FOXP3 (Forkhead box protein P3) regulates transcription of [this gene product] [HTRIdb; PMID 20554955]
- hsa-miR-363-3p targets the mRNA of [this gene product] [miRTarBase; PMID 33742335]
- Phosphorylation at Tyr635 by LYN [HPRD, PhosphoSite, phosphoELM]
- Binding partners, no direction known: CRK [Adhesome, HINT; PMID 19380743, 20534451, 33961781]

Intercellular roles and location: intracellular, matrix adhesion
NetPath pathways: Epidermal growth factor receptor (EGFR)

Target: PEAK1
Identifier: Q9H792
Protein name: Inactive tyrosine-protein kinase PEAK1